Class: G protein-coupled receptor

Members:
- MCH1 receptor: MCHR1 (melanin concentrating hormone receptor 1)
- MCH2 receptor: MCHR2 (melanin concentrating hormone receptor 2)

Target family: Melanin-concentrating hormone receptors